Transcriptional regulatory protein RcsB (rcsB, b2217, UniProt P0DMC7)

Organism: Escherichia coli K-12 MG1655
General function: transcription, DNA-templated
Specific function: Component of the Rcs signaling system, which controls transcription of numerous genes. RcsB is the response regulator that binds to regulatory DNA regions. Can function both in an RcsA-dependent or RcsA-independent manner. The system regulates expression of numerous genes, including genes involved in colanic acid capsule synthesis, biofilm formation, cell division and outer membrane proteins synthesis. Also involved, with GadE, in control of glutamate-dependent acid resistance, and, with BglJ, in derepression of the cryptic bgl operon. The RcsB-BglJ activity is probably independent of RcsB phosphorylation.

Gene Ontology
Function: DNA binding; intracellular; phosphorelay signal transduction system; positive regulation of cell projection organization; response to antibiotic; sequence-specific DNA binding transcription factor activity; signal transducer activity; single-species biofilm formation on inanimate substrate; transcription, DNA-templated